IKBKG-CHUK complex

Organism: Homo sapiens

Subunits:
Inhibitor of nuclear factor kappa-B kinase subunit alpha (CHUK, UniProt O15111), EC 2.7.11.10. Acts as part of the IKK complex in the conventional pathway of NF-kappa-B activation and phosphorylates inhibitors of NF-kappa-B thus leading to the dissociation of the inhibitor/NF- kappa-B complex and ultimately the degradation of the inhibitor. As part of the non-canonical pathway of NF-kappa-B activation, the MAP3K14-activated CHUK/IKKA homodimer phosphorylates NFKB2/p100 associated with RelB, inducing its proteolytic processing to NFKB2/p52 and the formation of NF-kappa-B RelB-p52 complexes. Also phosphorylates NCOA3. Phosphorylates 'Ser-10' of histone H3 at NF- kappa-B-regulated promoters during inflammatory responses triggered by cytokines
NF-kappa-B essential modulator (IKBKG, UniProt Q9Y6K9). Regulatory subunit of the IKK core complex which phosphorylates inhibitors of NF-kappa-B thus leading to the dissociation of the inhibitor/NF-kappa-B complex and ultimately the degradation of the inhibitor. Its binding to scaffolding polyubiquitin seems to play a role in IKK activation by multiple signaling receptor pathways. However, the specific type of polyubiquitin recognized upon cell stimulation (either 'Lys-63'-linked or linear polyubiquitin) and its functional importance is reported conflictingly. Also considered to be a mediator for TAX activation of NF-kappa-B. Could be implicated in NF-kappa-B-mediated protection from cytokine toxicity. Essential for viral activation of IRF3. Involved in TLR3- and IFIH1-mediated antiviral innate response; this function requires 'Lys-27'-linked polyubiquitination.